ncRNAs involved in STAT3 signaling in hepatocellular carcinoma
Homo sapiens pathway, WikiPathways WP4337
Classified as: stem cell; hepatocellular carcinoma; altered Jak-Stat signaling pathway; cancer pathway; hepatocyte

This pathway describes the influence of ncRNAs on the STAT3 pathway in hepatocellular carcinoma. The model is based on Fig 4 in Klingenberg et al.

Steps of the pathway (the order is not curated; it follows the arrows of the diagram):
1. IL6 binds (IL6ST, IL6R)
2. IL11 binds IL11RA
3. lncRNA-ATB leads to IL11
4. lncRNA-ATB inhibits (MIR200A, MIR200B, MIR200C)
5. (MIR200A, MIR200B, MIR200C) inhibits ZEB1
6. ZEB1 leads to Cancer stem cells Epithelial mesenchymal transition
7. (IL6, IL11) leads to (IL6, IL11)
8. JAK3 leads to STAT3
9. STAT3 leads to STAT3 [nucleus]
10. STAT3 [nucleus] -> STAT3 target genes [nucleus] (transcription/translation) (promoted by UCA1 [nucleus])
11. STAT3 [nucleus] -> SOX4 [nucleus] (transcription/translation) (promoted by lncSox4 RNA [nucleus])
12. STAT3 [nucleus] -> MIR21 [nucleus] (transcription/translation)
13. STAT3 [nucleus] leads to (RELA, NFKB1)
14. STAT3 target genes [nucleus] leads to Cancer stem cells Epithelial mesenchymal transition
15. SOX4 [nucleus] leads to SOX4
16. SOX4 leads to Cancer stem cells Epithelial mesenchymal transition
17. MIR21 [nucleus] leads to MIR21
18. MIR21 inhibits SOX4
19. (RELA, NFKB1) -> IL6 [nucleus] (transcription/translation) (inhibited by DILC RNA [nucleus])

Also drawn, without a connecting line: JAK1; JAK2

Gene products (19): JAK1, RELA, IL6, IL6ST, NFKB1, LNCRNA-ATB, MIR21, IL11RA, STAT3, IL11, IL6R, JAK2, JAK3, ZEB1, SOX4, MIR200A, MIR200B, MIR200C, UCA1

Diagram labels: Autocrine signaling loop; nucleus
References:
- Klingenberg M et al. (2017) Non-coding RNA in hepatocellular carcinoma: Mechanisms, biomarkers and therapeutic targets. J Hepatol. PMID 28438689